Cooperative Mechanisms in Cardiac Muscle (CellML model)

Publication: PMID 10330260

In cardiac muscle, steady-state force-Ca2+ (F-Ca) relations exhibit more cooperativity than that predicted by the single Ca2+ binding site on troponin. The exact mechanisms underlying this high cooperativity are unknown. In their 1999 paper, J. Jeremy Rice, Raimond L. Winslow and William C. Hunter present five potential models for force generation in cardiac muscle (see the figure below). These models were constructed by assuming different subsets of three possible cooperative mechanisms: Cooperative mechanism 1 is based on the theory that cross bridge formation between actin and myosin increases the affinity of troponin for Ca2+. Cooperative mechanism 2 assumes that the binding of a cross bridge increases the rate of formation of neighbouring cross bridges and that multiple cross bridges can actin activation even in the absence of Ca2+. Cooperative mechanism 2 simulates end-to-end interactions between adjacent troponin and tropomyosin.
Cooperative mechanism 1 is based on the theory that cross bridge formation between actin and myosin increases the affinity of troponin for Ca2+.
Cooperative mechanism 2 assumes that the binding of a cross bridge increases the rate of formation of neighbouring cross bridges and that multiple cross bridges can actin activation even in the absence of Ca2+.
Cooperative mechanism 2 simulates end-to-end interactions between adjacent troponin and tropomyosin.
Comparison of putative cooperative mechanisms in cardiac muscle: length dependence and dynamic responses J. Jeremy Rice, Raimond L. Winslow and William C. Hunter, 1999, American Journal of Physiology , 276, H1734-H1754. (Full text and PDF versions of the article are available for Journal Members on the American Journal of Physiology website.) PubMed ID: 10330260
All the models are similar in that they are structured around a functional unit of troponin, tropomyosin and actin. Tropomyosin can exist in four states, two permissive or two non-permissive (referring to whether or not the actin sites are available for binding to myosin and hence cross bridge formation). Depending on the model, one or more cross bridges exist, and these are either weakly-bound (non-force generating) or strongly bound (force generating).
The paper (cited below) tests the behaviours of the five models of force generation in cardiac myocytes. The first two models provide a baseline of performance for comparison. Models 3 to 5 are developed to incorporate more cooperative mechanisms. From the results of these simulations, which were compared to and consistent with experimental data, it is hypothesised that multiple mechanisms of cooperativity may coexist and contribute to the responses of cardiac muscle.

Component T
  T = 1 - TCa
Component TCa
  d(TCa)/dtime = kon * Ca * T - koff * TCa
Component N0
  N0 = 1 - (P0 + N1 + P1)
Component N1
  d(N1)/dtime = k1_ * P1 - (g * N1 + k1 * N1)
Component P0
  d(P0)/dtime = k1 * N0 + g * P1 - (k1_ * P0 + f * P0)
Component P1
  d(P1)/dtime = k1 * N1 + f * P0 - (k1_ * P1 + g * P1)
Component constants
  values: Ca = 1 micromolar, kon = 40 second order rate constant, koff = 20 first order rate constant, k1_ = 45 first order rate constant, f = 10 first order rate constant, g = 20 first order rate constant, K_Ca = 1.64 micromolar, SL = 1.7 micrometre
  k1 = k1_ * (TCa / K_1_2)^N
  K_1_2 = 1 / (1 + K_Ca / (1.5 - SL_norm * 1))
  N = 7 + 3 * SL_norm
  SL_norm = (SL - 1.7) / (2.3 - 1.7)
Component force
  values: alpha = 1
  F = alpha * (P1 + N1) / Fmax
  Fmax = f / (f + g)